Reaction: secondary alcohol (CHEBI:35681) + hydron (CHEBI:15378) + coenzyme gamma-F420-2(5-) (CHEBI:57922) => ketone (CHEBI:17087) + 1,5-dihydrocoenzyme F420(4-) (CHEBI:57530)

Catalytic residues:
- Glu108 (Glu108 in PDB 1rhc chain A, CATH 3.20.20.30): electrostatic stabiliser, proton acceptor, proton donor
- His39 (His39 in PDB 1rhc chain A, CATH 3.20.20.30): proton acceptor, proton donor
- Trp43 (Trp43 in PDB 1rhc chain A, CATH 3.20.20.30): electrostatic stabiliser

Mechanism proposal 1 (rating 3 of 3): His 39 deprotonates the hydroxyl group of the alcohol substrate, resulting in a hydride transfer from the substrate C2 onto F420 C5 atom. The alcoholate anion transition state is stabilised by hydrogen bonding to Trp 43 and protonated Glu 108. N10 of F420 is protonated by Glu 108.
Step 1. His39 deprotonates the hydroxyl group of the substrate. A hydride is transferred from the C2 of the substrate to C5 of F420. The oxidised product is formed.
Step 2. Glu108 protonates N10 of the reduced F420 cofactor.
Step 3. In an inferred step His39 is deprotonated while Glu108 is reprotonated to regenerate the native state of the enzyme.
Chemical components: bimolecular nucleophilic addition, inferred reaction step, overall product formed, hydride transfer, native state of cofactor is not regenerated, cofactor used, proton transfer
References: (PMID:15016352)

The enzyme is secondary-alcohol dehydrogenase (coenzyme-F420) (EC 1.1.98.5), M-CSA entry 532. Reference protein: adf (O93734) of Methanoculleus thermophilus (Methanogenium thermophilicum).
F420-dependent secondary alcohol dehydrogenase (Adf) from Methanoculleus thermophillicus is a member of the bacterial luciferase family. It catalyses the reduction of secondary alcohols no larger than isopentanol into their corresponding ketones, and is involved in the final process of anaerobic degradation of biomass.
